EC 2.5.1.5: galactose-6-sulfurylase (BRENDA)
Reaction: eliminates sulfate from the D-galactose 6-sulfate residues of porphyran, producing 3,6-anhydrogalactose residues
Class: Transferases > Transferring alkyl or aryl groups, other than methyl groups > Transferring alkyl or aryl groups, other than methyl groups (only sub-subclass identified to date)
Synonyms: D-galactose-6-sulfurylase, Gal-6-sulfurylase, galactose 6-sulfatase, galactose 6-sulfurylase, galactose-6-sulfatase, GALNS, porphyran sulfatase, sulfatase, porphyran

Protein:
- Porphyra sp., Homo sapiens, Betaphycus gelatinus, Kappaphycus striatus [Rees 1961a, Rees 1961b, Bhattacharyya 2007, Wang 2014, Qin 2015]

Natural substrates and products:
- mu-carrageenan -> sulfate + kappa-carrageenan; Kappaphycus striatus [Qin 2015]
- ni-carrageenan -> sulfate + iota-carrageenan; Kappaphycus striatus [Qin 2015]
- porphyran -> sulfate + agarose; Kappaphycus striatus [Qin 2015]
- porphyran -> sulfate + porphyran containing 3,6-anhydrogalactose residues (eliminates sulfate from the D-galactose 6-sulfate residues of porphyran producing 3,6-anhydrogalactose residues); Porphyra sp. [Rees 1961a, Rees 1961b]

Substrates and products:
- mu-carrageenan -> sulfate + kappa-carrageenan; Betaphycus gelatinus [Wang 2014]
- porphyran -> sulfate + porphyran containing 3,6-anhydrogalactose residues; Homo sapiens [Bhattacharyya 2007]

Metals and ions:
- activity is dependent on the presence of a bi- or tervalent cation which is not Mg2+; Porphyra sp. [Rees 1961a]
- not activated by any metal ion; Betaphycus gelatinus [Wang 2014]

Activators (+):
- Borate (60% activation at pH 7.6); Porphyra sp. [Rees 1961a]
- Borate (activates); Porphyra sp. [Rees 1961b]

Inhibitors (-):
- Al3+; Porphyra sp. [Rees 1961a]
- Ba2+; Betaphycus gelatinus [Wang 2014]
- Ca2+; Porphyra sp. [Rees 1961a]
- Cd2+; Porphyra sp. [Rees 1961a]
- Cu2+; Porphyra sp., Betaphycus gelatinus [Rees 1961a, Wang 2014]
- EDTA; Porphyra sp., Betaphycus gelatinus [Rees 1961a, Rees 1961b, Wang 2014]
- Hg2+; Betaphycus gelatinus [Wang 2014]
- K+; Betaphycus gelatinus [Wang 2014]
- KCN; Porphyra sp. [Rees 1961a, Rees 1961b]
- Mn2+; Betaphycus gelatinus [Wang 2014]
- NaF; Porphyra sp. [Rees 1961b]
- NH4F; Porphyra sp. [Rees 1961a]
- Ni2+; Porphyra sp. [Rees 1961a]
- Pb2+; Betaphycus gelatinus [Wang 2014]
- phenylmethylsulfonyl fluoride; Betaphycus gelatinus [Wang 2014]
- SDS; Betaphycus gelatinus [Wang 2014]
- Zn2+; Betaphycus gelatinus [Wang 2014]

Specific activity:
- 0.03782 µmol/min/mg (crude extract, at pH 7.0 and 40°C); Betaphycus gelatinus [Wang 2014]
- 0.1865 µmol/min/mg (after purification, at pH 7.0 and 40°C); Betaphycus gelatinus [Wang 2014]

Function:
- malfunction (mucopolysaccharidose, upon silencing significant increase of sulfated substrates, due to overexpression significant decline of all substrates and up-regulation of chondroitin sulfate-containing proteoglycan (syndecan-1 and decorin) expression, increase of soluble syndecan-1 protein); Homo sapiens [Bhattacharyya 2008]

Source tissue:
- epithelial cell; Homo sapiens [Bhattacharyya 2007]
- epithelial cell (primary mammary epithelial cell, highest activity of galactose-6-sulfatase and arylsulfatase A of the cells tested); Homo sapiens [Bhattacharyya 2007]
- HCC-1937 cell; Homo sapiens [Bhattacharyya 2007]
- HCC1937 cell; Homo sapiens [Bhattacharyya 2007]
- MCF-10A cell; Homo sapiens [Bhattacharyya 2007]
- MCF-7 cell; Homo sapiens [Bhattacharyya 2007]
- MCF-7 cell (low activity of steroid sulfatase, arylsulfatase B, arylsulfatase A, and galactose-6-sulfatase, but not iduronate-2-sulfatase); Homo sapiens [Bhattacharyya 2007]
- myoepithelial cell; Homo sapiens [Bhattacharyya 2007]
- myoepithelial cell (highest activity of steroid sulfatase and arylsulfatase B of the cells tested); Homo sapiens [Bhattacharyya 2007]
- T-47D cell; Homo sapiens [Bhattacharyya 2007]
- T-47D cell (low activity of steroid sulfatase, arylsulfatase B, arylsulfatase A, and galactose-6-sulfatase, but not iduronate-2-sulfatase); Homo sapiens [Bhattacharyya 2007]

Subunits:
- monomer (1 * 65000, SDS-PAGE); Betaphycus gelatinus [Wang 2014]

Molecular weight:
- 65000 Da (1 * 65000, SDS-PAGE); Betaphycus gelatinus [Wang 2014]

pH optimum:
- 7; Betaphycus gelatinus [Wang 2014]
- 7.6-7.8 (sodium tetraborate/HCl buffer); Porphyra sp. [Rees 1961a]

pH range:
- 6.5-9.5 (the activity at pH 6.5 and 9.5 is 23.6% and 0.9% of the maximum activity, respectively); Betaphycus gelatinus [Wang 2014]
- 6.8-9.2 (pH 6.8: about 45% of activity maximum, pH 9.2: about 35% of activity maximum); Porphyra sp. [Rees 1961a]

Temperature optimum:
- 40 °C; Betaphycus gelatinus [Wang 2014]

Temperature range:
- 10-60 °C (enzyme activity gradually increases in the temperature range from 10 to 40°C. The enzyme activity is less than half of the highest activity when the temperature is not more than 30°C and higher than 60°C. The enzyme activity is completely absent at 70°C); Betaphycus gelatinus [Wang 2014]

Stability:
- the addition of 5% (w/v) sucrose and trehalose prior to lyophilization can retain nearly 100% enzymatic activity, compared to 19% for the lyophilized control. Polyol sucrose and amino acid glycine enhance the thermal stability of the enzyme, while polyol mannitol decreases the thermal stability; Kappaphycus striatus [Qin 2015]

Storage:
- -20°C, lyophilized enzyme, 40 days, no loss of activity; Kappaphycus striatus [Qin 2015]
- -20°C, with glycerol, 20 days, 20% loss of activity; Kappaphycus striatus [Qin 2015]
- 4°C, crude extract at pH 5.0, 1 day, more than 60% loss of activity; Kappaphycus striatus [Qin 2015]
- 4°C, crude extract at pH 7.0 with 10 mM beta-mercaptoethanol, 7 days, no loss of activity; Kappaphycus striatus [Qin 2015]
- 4°C, crude extract at pH 7.0, 7 days, 45% loss of activity; Kappaphycus striatus [Qin 2015]
- 4°C, gradual loss of activity in solution; Porphyra sp. [Rees 1961a]
- room temperature, stable for at least several months as a freeze-dried powder; Porphyra sp. [Rees 1961a]

Purification:
- ammonium sulfate precipitation, HiTrap DEAE column chromatography, and phenyl column chromatography; Betaphycus gelatinus [Wang 2014]
- partial; Porphyra sp. [Rees 1961a]

Names used:
- D-galactose-6-sulfurylase; Betaphycus gelatinus, Kappaphycus striatus [Wang 2014, Qin 2015]
- Gal-6-sulfurylase; Kappaphycus striatus [Qin 2015]
- galactose-6-sulfatase; Homo sapiens [Bhattacharyya 2007]
- GALNS; Homo sapiens [Bhattacharyya 2007]

References:
[Rees 1961a] Rees, D.A. Enzymatic desulphation of porphyran (1961), Biochem. J., 80, 449-453.
[Rees 1961b] Rees, D.A. Enzymic synthesis of 3:6-anhydro-L-galactose within porphyran from L-galactose 6-sulphate units (1961), Biochem. J., 81, 347-352.
[Bhattacharyya 2007] Bhattacharyya, S.; Tobacman, J.K. Steroid sulfatase, arylsulfatases A and B, galactose-6-sulfatase, and iduronate sulfatase in mammary cells and effects of sulfated and non-sulfated estrogens on sulfatase activity (2007), J. Steroid Biochem. Mol. Biol., 103, 20-34.
[Bhattacharyya 2008] Bhattacharyya, S.; Kotlo, K.; Shukla, S.; Danziger, R.S.; Tobacman, J.K. Distinct effects of N-acetylgalactosamine-4-sulfatase and galactose-6-sulfatase expression on chondroitin sulfates (2008), J. Biol. Chem., 283, 9523-9530.
[Wang 2014] Wang, A.; Islam, M.N.; Qin, X.; Wang, H.; Peng, Y.; Ma, C. Purification, identification, and characterization of D-galactose-6-sulfurylase from marine algae (Betaphycus gelatinus) (2014), Carbohydr. Res., 388, 94-99.
[Qin 2015] Qin, X.; Ma, C.; Lou, Z.; Wang, H. Effects of additives on the lyophilized and thermal stability of D-galactose-6-sulfurylase activity from Eucheuma striatum (Rhodophyta) (2015), J. Appl. Phycol., 27, 1709-1715.